Organism: Treponema pallidum (strain DSM 117211 / Nichols)

Sub-pathway: dUMP from dCTP (dUTP route)
Step 2 of 2: Deoxyuridine 5'-triphosphate nucleotidohydrolase, gene dut (TP_0885), UniProt O83855, EC 3.6.1.23
  dUTP + H2O = dUMP + diphosphate + H(+) [RHEA:10248]
  Cofactors: Mg(2+)
  Function: This enzyme is involved in nucleotide metabolism: it produces dUMP, the immediate precursor of thymidine nucleotides and it decreases the intracellular concentration of dUTP so that uracil cannot be incorporated into DNA.
  Evidence for the pathway: by sequence model

Pathway: dUMP biosynthesis (pyrimidine metabolism) in Treponema pallidum (strain DSM 117211 / Nichols).
